General schematic diagram of molecular events that regulate proliferation, differentiation and the initiation of migration in the SVZ
Estradiol and the Development of the Cerebral Cortex: An Unexpected Role?. Matthew C. S. Denley, et al. Front Neurosci. 2018;12:245. PMC5981095, F3

General schematic diagram of molecular events that regulate proliferation, differentiation and the initiation of migration in the SVZ. Progenitor populations in the SVZ and outer SVZ undergo proliferation, differentiation, polarization, which are controlled to achieve either neural population increases or migration. In both these populations, collections of cellular processes are regulated to shift balance between proliferation and differentiation. Cadherins cause cell-cell interactions through Wnt/Akt signaling, which result in altered levels of Pax6 or Sox1 expression. Cadherins increase expression of actin dynamic molecules and N-glycan. Resulting in axonal growth and migration, which involves incorporation of Tbr2, Nestin, and the SFK/Fyn/Cdk5 pathway. Cadherins influence the cell cycle through inhibition of the growth factor FGF and EphA4, which results in decreased proliferation and increased differentiation to allow migration. E2 is able to increase FGF/EphA4 action leading to greater proliferation. This action is achieved through E2 stimulating Pax6 through E-Cdk2. Polarization of migrating neurons in the SVZ can be accomplished by the coupling of Cdc42 to an aPKC/mPar6/mPar3 complex. SVZ, subventricular zone; miR, microRNA; E2, Estradiol; ERα, estrogen receptor alpha; ERß, estrogen receptor beta; GPER, G-protein estrogen receptor; aPKC, atypical protein kinase C; FGF, fibroblast growth factor; FRS2a, fibroblast growth factor receptor substrate 2a; G1, Gap 1 phase; SFK, Src family kinase; EphA4, Ephrin type-A receptor 4; Fyn, Src tyrosine-protein kinase fyn; NSCs, neural stem cells.

Automatic matches of the figure's words to Homo sapiens gene names (unchecked): FYN, CDK5, SOX1, EPHA4, HES1, SOX2, CTNNB1, CDC42, PAX6
